Ubiquitin ligase complex (TRAF6, TAB2, MALT1, UEV1A, BCL10)

Organism: Homo sapiens

Subunits
B-cell lymphoma/leukemia 10 (BCL10, UniProt O95999). Involved in adaptive immune response (PubMed:25365219). Promotes apoptosis, pro-caspase-9 maturation and activation of NF-kappa-B via NIK and IKK. May be an adapter protein between upstream TNFR1-TRADD-RIP complex and the downstream NIK-IKK-IKAP complex. Is a substrate for MALT1 (PubMed:18264101).
Mucosa-associated lymphoid tissue lymphoma translocation protein 1 (MALT1, UniProt Q9UDY8), EC 3.4.22.-. Enhances BCL10-induced activation of NF-kappa-B. Involved in nuclear export of BCL10. Binds to TRAF6, inducing TRAF6 oligomerization and activation of its ligase activity. Has ubiquitin ligase activity. MALT1-dependent BCL10 cleavage plays an important role in T-cell antigen receptor-induced integrin adhesion.
TGF-beta-activated kinase 1 and MAP3K7-binding protein 2 (TAB2, UniProt Q9NYJ8). Adapter linking MAP3K7/TAK1 and TRAF6. Promotes MAP3K7 activation in the IL1 signaling pathway. The binding of 'Lys-63'-linked polyubiquitin chains to TAB2 promotes autophosphorylation of MAP3K7 at 'Thr-187'. Involved in heart development.
TNF receptor-associated factor 6 (TRAF6, UniProt Q9Y4K3), EC 2.3.2.27. E3 ubiquitin ligase that, together with UBE2N and UBE2V1, mediates the synthesis of 'Lys-63'-linked-polyubiquitin chains conjugated to proteins, such as IKBKG, IRAK1, AKT1 and AKT2. Also mediates ubiquitination of free/unanchored polyubiquitin chain that leads to MAP3K7 activation. Leads to the activation of NF-kappa-B and JUN. May be essential for the formation of functional osteoclasts. Seems to also play a role in dendritic cells (DCs) maturation and/or activation. Represses c-Myb-mediated transactivation, in B-lymphocytes. Adapter protein that seems to play a role in signal transduction initiated via TNF receptor, IL-1 receptor and IL-17 receptor. Regulates osteoclast differentiation by mediating the activation of adapter protein complex 1 (AP-1) and NF-kappa-B, in response to RANK-L stimulation. Together with MAP3K8, mediates CD40 signals that activate ERK in B-cells and macrophages, and thus may play a role in the regulation of immunoglobulin production.
Ubiquitin-conjugating enzyme E2 variant 1 (UBE2V1, UniProt Q13404). Has no ubiquitin ligase activity on its own. The UBE2V1-UBE2N heterodimer catalyzes the synthesis of non-canonical poly-ubiquitin chains that are linked through Lys-63. This type of poly-ubiquitination activates IKK and does not seem to involve protein degradation by the proteasome. Plays a role in the activation of NF-kappa-B mediated by IL1B, TNF, TRAF6 and TRAF2. Mediates transcriptional activation of target genes. Plays a role in the control of progress through the cell cycle and differentiation. Plays a role in the error-free DNA repair pathway and contributes to the survival of cells after DNA damage. Promotes TRIM5 capsid-specific restriction activity and the UBE2V1-UBE2N heterodimer acts in concert with TRIM5 to generate 'Lys-63'-linked polyubiquitin chains which activate the MAP3K7/TAK1 complex which in turn results in the induction and expression of NF-kappa-B and MAPK-responsive inflammatory genes.